Ortholog: MFS transporter, putative metabolite transport protein
KEGG ortholog K08368
Symbol: yaaU

## Functional classification
- KEGG Orthology (KO) > Brite Hierarchies > Protein families: signaling and cellular processes > Transporters
- Transporters > Major facilitator superfamily (MFS) > Unknown transporters > Others

## Genes in model organisms
- Escherichia coli K-12 MG1655: yaaU, ygcS
- Pseudomonas aeruginosa PAO1: PA4187

## Cross-references
- COG: COG0477
- TC: 2.A.1
